Organism: Homo sapiens

Complexes listed under this subunit:
1. [this subunit] x2 [PDB; PDB:1z68, PDB:6y0f]

Subunit: FAP